Kinetic measurements of one enzymatic reaction
Rattus norvegicus: acylcarnitine hydrolase (EC 3.1.1.28). Source: Specificity of two different purified acylcarnitine hydrolases from rat liver, their identity with other carboxylesterases, and their possible function (PMID 4026306).
  - forward direction; tissue liver; rate law Michaelis-Menten; pH 8, 37 °C; Km(L-Myristoylcarnitine) 0.00043 M, Vmax 0.0007233 mol s^-1 g^-1, concentration(L-Myristoylcarnitine) 2e-05 to 0.0002 M
  - forward direction; tissue liver; rate law Michaelis-Menten; pH 8, 37 °C; concentration(L-Myristoylcarnitine) 1e-05 to 0.0002 M, Vmax 2.933e-06 mol s^-1 g^-1, Km(L-Myristoylcarnitine) 2.7e-05 M

Reaction: H2O + L-Myristoylcarnitine <-> L-Carnitine + Myristic acid (SABIO-RK)
MetaNetX Reaction: MNXR129499